RHEA:23000: pantoate 4-dehydrogenase

Enzyme classification: EC 1.1.1.106, pantoate 4-dehydrogenase
Equation: (R)-pantoate + NAD(+) = (R)-4-dehydropantoate + NADH + H(+)
Participants:
- (R)-pantoate: CHEBI:15980; formula C6H11O4, charge -1; SMILES CC(C)(CO)[C@@H](O)C(=O)[O-]
- NAD(+) [NAD(1−)]: CHEBI:57540; formula C21H26N7O14P2, charge -1; SMILES NC(=O)c1ccc[n+]([C@@H]2O[C@H](COP(=O)([O-])OP(=O)([O-])OC[C@H]3O[C@@H](n4cnc5c(N)ncnc54)[C@H](O)[C@@H]3O)[C@@H](O)[C@H]2O)c1
- (R)-4-dehydropantoate: CHEBI:57849; formula C6H9O4, charge -1; SMILES CC(C)(C=O)[C@@H](O)C(=O)[O-]
- NADH [NADH(2−)]: CHEBI:57945; formula C21H27N7O14P2, charge -2; SMILES NC(=O)C1=CN([C@@H]2O[C@H](COP(=O)([O-])OP(=O)([O-])OC[C@H]3O[C@@H](n4cnc5c(N)ncnc54)[C@H](O)[C@@H]3O)[C@@H](O)[C@H]2O)C=CC1
- H(+) [hydron]: CHEBI:15378; formula H, charge 1; SMILES [H+]
Reaction SMILES (left to right): CC(C)(CO)[C@@H](O)C(=O)[O-].NC(=O)C1=CC=C[N+]([C@@H]2O[C@H](COP(=O)([O-])OP(=O)([O-])OC[C@H]3O[C@@H](N4C=NC5=C4N=CN=C5N)[C@H](O)[C@@H]3O)[C@@H](O)[C@H]2O)=C1>>CC(C)(C=O)[C@@H](O)C(=O)[O-].NC(=O)C1=CN([C@@H]2O[C@H](COP(=O)([O-])OP(=O)([O-])OC[C@H]3O[C@@H](N4C=NC5=C4N=CN=C5N)[C@H](O)[C@@H]3O)[C@@H](O)[C@H]2O)C=CC1.[H+]
Status: approved, chemically balanced.
Gene Ontology function: GO:0050166 pantoate 4-dehydrogenase activity
Cross-references: MetaCyc PANTOATE-4-DEHYDROGENASE-RXN; KEGG R02471

Literature: PMID:4287370
